Text mining of the figure suggests these Homo sapiens genes: PTEN, PDK1, MTOR, TSC1
Text mining of the figure suggests these Mus musculus genes: Pten, Pdk1, Mtor, Tsc1

Caption: (a) The PI3K complex, Akt, and mTOR pathways are essential for follicular activation. The PI3K complex converts PIP2 to PIP3, which activates PDK1 and Akt. Akt then moves to the nucleus to phosphorylate FOXO3A, causing it to relocate to the cytoplasm and trigger follicular activation. PTEN negatively regulates the PI3K/Akt pathway by converting PIP3 to PIP2, acting as a natural brake against overactivation. (b) PMFs’ quiescence is maintained by molecules such as PTEN, TSC1–TSC2, FOXO3A, p27, AMH, and FOXL2
Paper: Fertility Protection in Female Cancer Patients: From Molecular Mechanisms of Gonadotoxic Therapies to Pharmacotherapeutic Possibilities. Weronika Zajączkowska, et al. Int J Mol Sci. 2025 Aug;26(15). PMC12347271, F1
Pathway figure: The PI3K complex, Akt, and mTOR pathways are essential for follicular activation
